Drug: Vanzacaftor, tezacaftor and deutivacaftor
KEGG drug D13024
Also called: Alyftrek (TN)

Properties:
  Component: (Vanzacaftor calcium | Vanzacaftor), Tezacaftor, Deutivacaftor

Efficacy:
  CFTR potentiator

Diseases:
  Cystic fibrosis (CFTR F508del homozygous mutation)
  Cystic fibrosis (another responsive mutation in CFTR)

Targets:
  CFTR* [HSA_VAR:1080v1]

Pathways of the targets:
  ABC transporters (hsa02010)
  Tight junction (hsa04530)
  Gastric acid secretion (hsa04971)
  Pancreatic secretion (hsa04972)
  Bile secretion (hsa04976)

Metabolism:
  Enzyme: CYP3A

Class:
  Metabolizing enzyme substrate
  DG01633  CYP3A/CYP3A4 substrate

Classification:
  Anatomical Therapeutic Chemical (ATC) classification > R RESPIRATORY SYSTEM > R07 OTHER RESPIRATORY SYSTEM PRODUCTS > R07A OTHER RESPIRATORY SYSTEM PRODUCTS > R07AX Other respiratory system products > R07AX33 Deutivacaftor, tezacaftor and vanzacaftor
  USP drug classification > Respiratory Tract/Pulmonary Agents > Cystic Fibrosis Agents > Transmembrane Conductance Regulator Modulators > Deutivacaftor/ Tezacaftor/ Vanzacaftor
  Drug groups > Metabolizing enzyme substrate > DG01633  CYP3A/CYP3A4 substrate
  Target-based classification of drugs > Transporters > ABC transporters > ABCC subfamily > CFTR* [HSA_VAR:1080v1]
  New drug approvals in the USA [br08319.html] > New molecular entities and new therapeutic biological products
  New drug approvals in Europe [br08329.html] > European public assessment reports (EPAR) authorised medicine
  New drug approvals in the USA, Europe and Japan [br08328.html] > Approval dates by FDA, EMA and PMDA
  Drug metabolizing enzymes and transporters [br08309.html] > Drug metabolizing enzymes
  Pharmacogenomic biomarkers [br08341.html] > Germline mutations in genetic disorder treatments

Comment:
  ATC code: R07AX33
  Product: D13024<US>

Cross-references:
  PubChem: 505120113
  » Japanese version   » Back
